Bcan (MGI:MGI:1096385)
GO-CAM causal activity model. Organism: Mus musculus.

Annotated activities:
- Bcan acts causally upstream of or within hippocampus development (results in development of hippocampus) [mutant phenotype: PMID 12370289]
Other statements:
- Bcan (located in extracellular matrix (adjacent to CNS neuron (sensu Vertebrata))) [direct assay: PMID 19141078]